# Algestone acetophenide (USAN)
KEGG drug D02809
Also called: Deladroxone (TN)

[Properties]
Formula: C29H36O4
Exact mass: 448.2614
Mol weight: 448.59

[Efficacy]
Contraceptive

[Comment]
Progestin

[Cross-references]
CAS: 24356-94-3
PubChem: 17396967
ChEBI: 49327
LigandBox: D02809
NIKKAJI: J16.718E
